CHEK2: innate immunity interactions
Curated in InnateDB. Organism: Homo sapiens.

- CHEK2 interacts with ELAVL1 (physical association). coimmunoprecipitation, fibroblast, lung fibroblast cell line, PMID 17317627; two hybrid, PMID 17317627; affinity chromatography technology, PMID 17317627
- Phosphorylation of CHEK2 by ATM (phosphorylation reaction; ATM as enzyme, CHEK2 as enzyme target). in-gel kinase assay, PMID 10713094
- Phosphorylation of CHEK2 by SRPK1 (phosphorylation reaction; SRPK1 as enzyme, CHEK2 as enzyme target). protein kinase assay, PMID 23602568